EC 3.4.22.54: calpain-3 (BRENDA) (part 2 of 3)
Reaction: broad endopeptidase activity

Metals and ions:
- Ca2+; Homo sapiens [Sorimachi H.; Imajoh-Ohmi S.; Emori Y.; Kawasaki H.; Ohno S.; Minami Y.; Suzuki K. 1989]
- Ca2+ (Ca2+-regulated enzyme); Homo sapiens [Ono 2016]
- Ca2+ (P94 insertion sequence 1 is a propeptide that must be autoproteolytically cleaved to provide access of substrates and inhibitors to the enzyme's active site. Initial autoproteolytic cleavage is an intramolecular reaction, transient binding of two Ca2+ ions to the core would be sufficient to promote the reaction that is facilitated by having the scissile peptide close to the active site cysteine. The second autolytic cleavage is much slower and requires higher Ca2+ levels, consistent with it being an intermolecular reaction. High increase in hydrolysis rate when Ca2+ is increased from 10 to 100 mM); Homo sapiens [Garcia Diaz 2006]
- Ca2+ (activated by Ca2+); Homo sapiens, Mus musculus [Charton 2015]
- Ca2+ (activates); Homo sapiens [Ye 2018]
- Ca2+ (at less than 50 nM Ca2+ calpain-3 remains nonactivated, at 200 nM Ca2+ calpain-3 becomes active); Rattus norvegicus [Murphy 2009]
- Ca2+ (autolysis of skeletal muscle-specific calpain does not require Ca2+, calpastatinolysis occurs in a Ca2+-dependent manner); Mus musculus [Ono 2004]
- Ca2+ (calcium-dependent protease); Mus musculus [Cohen 2006]
- Ca2+ (calpain 3 is a calcium-dependent cysteine protease); Mus musculus [Stuelsatz 2010]
- Ca2+ (calpain 3/p94 is activated by Ca2+ and undergoes very rapid autolytic degradation even in the absence of Ca2+); Rattus norvegicus [Ono 2010]
- Ca2+ (calpain-3 autolyzes (becoming proteolytically active) in a tightly calcium-dependent manner. It remains in its nonactivated full-length form if [Ca2+] is maintained at up to 50 nM, the normal resting level, even with brief increases to 0.002-0.02 mM during repeated tetanic contractions, but it becomes active (though still bound) if [Ca2+] is kept slightly elevated at 200 nM (about 20% autolysis in 1 h). Calpain-3 does not spontaneously autolyze even when free in solution with 200 nM Ca2+ for up to 60 min); Rattus norvegicus [Murphy 2009]
- Ca2+ (dependent on); Homo sapiens, Rattus norvegicus, Bos taurus, Mus musculus [Murphy 2006, Duguez 2006, Laure 2010, Roperto 2010, Ermolova 2015]
- Ca2+ (dependent on Ca2+); Rattus norvegicus [Sorimachi H.; Imajoh-Ohmi S.; Emori Y.; Kawasaki H.; Ohno S.; Minami Y.; Suzuki K. 1989]
- Ca2+ (regulated by Ca2+, contains 2 EF-hand calcium-binding domains. Activated by micromolar concentrations of calcium); Sus scrofa, Homo sapiens, Bos taurus, Mus musculus [Boeckmann 2003]
- Ca2+ (required); Mus musculus [Dayanithi 2009]
- Ca2+ (required, K0.5 is between 0.02 and 0.03 mM); Homo sapiens [de Tullio 2003]
- Ca2+ (submicromolar calcium concentrations necessary); Mus musculus [Beckmann 2008]
- K+ (1 mM, moderate increase of hydrolysis rate); Homo sapiens [Garcia Diaz 2006]
- Mg2+ (1 mM, moderate increase of hydrolysis rate); Homo sapiens [Garcia Diaz 2006]
- Na+ (1 mM, moderate increase of hydrolysis rate); Homo sapiens [Garcia Diaz 2006]
- Na+ (activated by Na+); Homo sapiens [Ono 2016]
- Na+ (calpain 3/p94 is activated by Na+ and undergoes Na+-dependent, but not Cs+-dependent, autolysis in the absence of Ca2+. Na+ and Ca2+ complementarily activate autolysis of calpain3/p94 at physiological concentrations. Na+ and Ca2+ direct calpain3/p94 to proteolyze different substrates); Rattus norvegicus [Ono 2010]

Activators (+):
- aldolase A as binding partner for calpain-3; Mus musculus [Kramerova 2008]
- no influence of muscle stretching to activation of calpain-3; Rattus norvegicus [Murphy 2009]
- Calmodulin (calmodulin binds the calpain 3 non-catalytic domain C2L and promotes enzyme activation); Mus musculus [Ermolova 2015]
- calmodulion (positive regulator); Homo sapiens [Ono 2016]

Inhibitors (-):
- no inhibition by calpastatin; Mus musculus [Ono 2004]
- not inhibited by calpastatin; Mus musculus [Beckmann 2008]
- calpain inhibitor I (IC50: 0.00025 mM); Homo sapiens [de Tullio 2003]
- calpain inhibitor II (IC50: 0.00025 mM); Homo sapiens [de Tullio 2003]
- calpastatin; Bos taurus, Homo sapiens, Mus musculus, Sus scrofa [Boeckmann 2003]
- E-64; Homo sapiens [Ye 2018]
- leupeptin; Homo sapiens [Ye 2018]
- leupeptin (IC50: 0.002 mM); Homo sapiens [de Tullio 2003]
- recombinant rat brain calpastatin (IC50: 0.0036 mM); Homo sapiens [de Tullio 2003]

IC50:
- 0.00025 mM for calpain inhibitor I (IC50: 0.00025 mM); Homo sapiens [de Tullio 2003]
- 0.00025 mM for calpain inhibitor II (IC50: 0.00025 mM); Homo sapiens [de Tullio 2003]
- 0.002 mM for leupeptin (IC50: 0.002 mM); Homo sapiens [de Tullio 2003]
- 0.0036 mM for recombinant rat brain calpastatin (IC50: 0.0036 mM); Homo sapiens [de Tullio 2003]

Function:
- malfunction (calpain 3 is mutated in limb girdle muscular dystrophy); Homo sapiens [Pistoni 2013]
- malfunction (deficiency in calpain 3 is associated with apoptosis as indicated by increases of caspase 3 activity, the absence of calpain 3 modifies the sarcoplasmic reticulum Ca2+ release, by a decrease of the sarcoplasmic reticulum content, an impairment of ryanodine receptor signalling, and an increase of L-type Ca2+ channel activity); Mus musculus [Dayanithi 2009]
- malfunction (gene mutations causing CAPN3 defects are responsible for limb-girdle muscular dystrophy type 2A (LGMD2A)); Homo sapiens [Ono 2016]
- malfunction (inactivating mutations of the CAPN3 gene, encoding the muscle-specific calpain-3, result in the limb-girdle muscular dystrophy-2A); Mus musculus [Mellgren 2009]
- malfunction (limb-girdle muscular dystrophy type 2a arises from mutations in the Ca+-activated intracellular cysteine protease calpain-3); Homo sapiens [Ye 2018]
- malfunction (loss of CAPN3 is 100% specific for limb-girdle muscular dystrophy 2A); Homo sapiens [Charlton 2009]
- malfunction (loss of calpain-3 (CAPN3) activity leads to limb-girdle muscular dystrophy 2A. Calpain-3 mediates regulation of the Na+-Ca2+ exchanger isoform 3. The loss of regulation of Na+-Ca2+ exchanger isoform 3 (NCX3) by calpain-3 can be implicated in diverse muscular pathologies such as the limb-girdle muscular dystrophy 2A); Homo sapiens [Michel 2016]
- malfunction (mitochondrial abnormalities, energy deficit and oxidative stress are features of calpain 3 deficiency in skeletal muscle); Mus musculus [Kramerova 2009]
- malfunction (mutations in calpain 3 underlie limb-girdle muscular dystrophy 2A); Homo sapiens, Mus musculus [Charton 2015]
- malfunction (mutations of calpain 3 cause limb-girdle dystrophy 2A); Mus musculus [Ermolova 2015]
- metabolism (calpain 3 has a central role in the regulation of the important cell fate-governing nuclear factor-kappaB pathway. Calpain 3-mediated cardiac ankyrin repeat protein cleavage strengthens its interaction with titin N2A); Homo sapiens [Laure 2010]
- physiological function (aberrant calpain 3 splicing contributes to the muscle differentiation defects of facioscapulohumeral muscular dystrophy patients); Homo sapiens [Pistoni 2013]
- physiological function (calcium-dependent plasma membrane repair does not require calpain-3); Mus musculus [Mellgren 2009]
- physiological function (calpain 3 is involved in the myogenic differentiation process, calpain 3 participates in the establishment of the pool of reserve cells by decreasing the transcriptional activity of the key myogenic regulator MyoD via proteolysis independently of the ubiquitin-proteasome degradation pathway); Mus musculus [Stuelsatz 2010]
- physiological function (calpain 3 variants can play a proapoptotic role in melanoma cells and its downregulation, as observed in highly aggressive lesions, can contribute to melanoma progression); Homo sapiens [Moretti 2009]
- physiological function (calpain 3-dependent proteolysis plays a role in activating support proteins of intracellular Ca2+ signalling at a stage of cellular differentiation which is crucial for skeletal muscle regeneration); Mus musculus [Dayanithi 2009]
- physiological function (calpain-3 down-regulation can be regarded as a mechanism contributing to melanoma progression. Overexpression of the calpain-3 splicing variant hMp84 in A375 cells or HT-144 cells causes inhibition of cell proliferation, cell death, and increase of both ROS levels and F2-isoprostanes); Homo sapiens [Moretti 2015]
- physiological function (proteolytic processing of C-terminal titin by calpain 3 has an important role in normal muscle); Homo sapiens, Mus musculus [Charton 2015]
- physiological function (the enzyme plays a role in tenderizing connective tissue networks during growth and moulting); Nephrops norvegicus [Gornik 2010]

Expression:
- down-regulated (among melanocytic lesions, the expression of the splicing variants of calpain 3 (Mp78 and Mp84) are significantly downregulated); Homo sapiens [Moretti 2009]
- up-regulated (alternative splicing isoform of calpain 3 is increased in FSHD region gene1 mice); Mus musculus [Pistoni 2013]
- up-regulated (alternative splicing isoform of calpain 3 is increased in facioscapulohumeral muscular dystrophy patients); Homo sapiens [Pistoni 2013]
- up-regulated (reserve cells express higher levels of endogenous Capn3 mRNA than proliferating myoblasts); Mus musculus [Stuelsatz 2010]

Localisation:
- triad; Mus musculus [Kramerova 2008]
- cytoplasm; Sus scrofa, Homo sapiens, Bos taurus, Mus musculus [Boeckmann 2003, Moretti 2009, Charlton 2009]
- cytoplasm (bound to the N2A line on titin or at the triad junctions); Rattus norvegicus [Murphy 2009]
- cytoplasm (in urothelial cancer cells, calpain 3 is observed mostly in the cytoplasm); Bos taurus [Roperto 2010]
- cytoskeleton (bound to titin); Mus musculus [Beckmann 2008]
- cytosol; Mus musculus [Kramerova 2008, Beckmann 2008]
- cytosol (in granular convoluted tubule cells calpain 3 immunoreactivity is localized predominantly in the cytosolic region and is absent in the secretory granules); Mus musculus [Kumchantuek 2016]
- intracellular; Homo sapiens [Moretti 2015]
- membrane; Mus musculus [Kramerova 2008, Beckmann 2008]
- myofibril; Mus musculus [Kramerova 2008]
- nucleolus; Homo sapiens [Moretti 2009]
- nucleus; Mus musculus, Bos taurus [Beckmann 2008, Roperto 2010]
- sarcolemma; Mus musculus [Beckmann 2008]
- soluble; Rattus norvegicus, Mus musculus [Murphy 2009, Beckmann 2008]

Source tissue:
- activity is almost undetectable in polymorphonuclear cells; Homo sapiens [de Tullio 2003]
- B-lymphocyte; Homo sapiens [de Tullio 2003]
- blood; Sus scrofa [Briley G.P.; Riggs P.K.; Womack 1996]
- C2C12 cell; Mus musculus [Stuelsatz 2010]
- corneal epithelium (numerous splice variants of Capn3 are expressed, they contain deletions or insertions in or around the IS1, IS2, and NS regions); Macaca fascicularis [Nakajima 2001]
- diaphragm; Mus musculus [Kramerova 2008]
- gastrocnemius; Mus musculus [Kramerova 2008]
- HEK-293T cell; Homo sapiens [Michel 2016]
- HT-144 cell; Homo sapiens [Moretti 2009]
- lens (calpain 3 or its isoforms is necessary for formation of the nuclear cataract that is observed in the alpha3Cx46-/- lens. In the absence of the CAPN3 gene, the formation of a cataract is delayed, and its appearance is changed to a more diffuse, pulverulent type); Mus musculus [Tang 2007]
- leukocyte; Homo sapiens [Blazquez 2008]
- leukocyte (alternatively exon-spliced isoforms of calpain 3 expressed in human leukocytes); Homo sapiens [Boeckmann 2003]
- longissimus lumborum; Ovis aries [Ilian 2001]
- longissimus thoracis; Ovis aries [Ilian 2001]
- lung; Gallus gallus [Sorimachi H.; Tsukahara T.; Okada-Ban M.; Sugita H.; Ishiura S.; Suzuki K. 1995]
- marrow cell; Mus musculus, Homo sapiens [Welm 2002]
- Me665/2/21 cell; Homo sapiens [Moretti 2009]
- melanoma cell; Homo sapiens [Moretti 2009]
- melanoma cell line (two novel splicing variants (hMp78 and hMp84) of calpain-3 gene (CAPN3) have a significant lower expression in vertical growth phase melanomas and, even lower, in metastases, compared to benign nevi); Homo sapiens [Moretti 2015]
- muscle; Mus musculus, Nephrops norvegicus, Homo sapiens [Kramerova 2004, Kramerova 2005, Geesink 2005, Kramerova 2008, Gornik 2010, Charlton 2009, de Morree 2010]
- muscle (calpain-3 is localized at the skeletal muscle M-line, Z-band, and the N2A region of the large myofibrillar protein, titin); Mus musculus [Mellgren 2009]
- muscle (of normal and of patients with limb girdle muscular dystrophy. Screening of calpain-3 autolytic activity in limb girdle muscular dystrophy muscle. Missense mutations localized in calpain-3 domains II and III would impair its autolytic activity, possibly because of the charge variation in the residues involved in internal salt bridges. This would finally result in a reduced sensitivity to Ca2+-ions. The pathogenetic effect of these mutations may be understood in terms of impaired communications between protein interdomains); Homo sapiens [Fanin 2007]
- muscle fibre (flexor digitorum brevis); Mus musculus [Kramerova 2008]
- muscle fibre (isolated from LGMD2A patients. CAPN3 intervenes in the regulation of the expression of NF-kappaB-dependent survival genes to prevent apoptosis in skeletal muscle. Deregulations in the NF-kappaB pathway could be part of the mechanism responsible for the muscle wasting resulting from CAPN3 deficiency); Homo sapiens [Benayoun 2007]
- myoblast; Mus musculus [Dayanithi 2009, Stuelsatz 2010]
- myotube; Mus musculus [Dayanithi 2009, Stuelsatz 2010]
- natural killer cell (poor expression); Homo sapiens [de Tullio 2003]
- peripheral blood; Gallus gallus, Homo sapiens [Zhang 2009, Blazquez 2008]
- psoas major; Ovis aries [Ilian 2001]
- retina; Macaca fascicularis [Nakajima 2001]
- semitendinosus; Ovis aries [Ilian 2001]
- SK-MEL cell; Homo sapiens [Moretti 2009]
- SK-MEL-28 cell; Homo sapiens [Moretti 2009]
- skeletal muscle; Sus scrofa, Homo sapiens, Ovis aries, Mus musculus, Rattus norvegicus, Gallus gallus [Boeckmann 2003, Strausberg R.L.; Feingold E.A.; Grouse L.H.; Derge J.G.; et al. 2002, Briley G.P.; Riggs P.K.; Womack 1996, Richard 1997, Richard 1999, Fardeau 1996, Richard 1995, Dincer 1997, Urtasun 1998, Haeffner 1998, Penisson-Besnier 1998, Kawai 1998, Nonneman 1999, Guyon 2003, Rey 2002, Sorimachi 1994, Huebsch 2005, Hayashi 2008, Vissing 2008, Beckmann 2008, Kramerova 2009, Dayanithi 2009, Mora 2009, Stuelsatz 2010, Ono 2010]
- skeletal muscle; further papers [Laure 2010, Charton 2015, Ermolova 2015, Pistoni 2013, Ono 2016, Ye 2018]
- skeletal muscle (calpain 3 activity promotes turnover of AHNAK in cell culture and in skeletal muscle); Homo sapiens [Huang 2008]
- skeletal muscle (calpain 3 may be involved in the mechanism of exogenous growth hormone action on skeletal muscle growth. Recombinant porcine growth hormone up-regulates mRNA expression of calpain 3 in a muscle type-specific manner, being more remarkable in semitendinosus muscles than in longissimus dorsi); Sus scrofa [Yang 2007]
- skeletal muscle (extensor digitorum); Rattus norvegicus [Murphy 2006]
- skeletal muscle (fast-twitch and slow-twitch fibers. In this tissue, calpain 3 localizes at several regions of the sarcomere through binding to the giant protein, titin); Homo sapiens [Duguez 2006]
- skeletal muscle (mRNA for p94 exists only in skeletal muscle with none detected in other tissues including heart muscle and smooth muscles such as intestine); Rattus norvegicus, Homo sapiens [Sorimachi H.; Imajoh-Ohmi S.; Emori Y.; Kawasaki H.; Ohno S.; Minami Y.; Suzuki K. 1989]
- skeletal muscle (mRNA level of calpain 3 is highest in the longissimus thoracis et lumborum, followed by semimembranosus, psoas major, and semitendinosus); Ovis aries [Ilian 2001]
- skeletal muscle (musculus extensor digitorum longus, musculus soleus); Rattus norvegicus [Murphy 2009]
- skeletal muscle (musculus quadriceps); Homo sapiens [Blazquez 2008]
- skeletal muscle (predominantly expressed in skeletal muscle); Homo sapiens [Ono 2015]
- skeletal muscle (the amount of autolyzed calpain-3 is unchanged immediately and 3 h after exercise, but increases markedly (from 16% to 35% of total) 24 h after the exercise, and returns to preexercise levels within 7 days); Homo sapiens [Murphy 2007]
- skeletal muscle (the enzyme is predominantly expressed in skeletal muscle); Homo sapiens [Moretti 2015]
- skeletal muscle (vastus lateralis); Homo sapiens [Murphy 2006]
- skeletal muscle (virtually all calpain-3 present in mature muscle fibers is tightly bound in the vicinity of the titin N2A line and triad junctions, most calpain-3 is evidently bound within the contractile filament lattice); Rattus norvegicus [Murphy 2009]
- skeletal muscle cell (from quadriceps femoris and the soleus muscles. A series of p94 splice variants is expressed immediately after muscle differentiation and differentially change localization during myofibrillogenesis. Endogenous N-terminal (but not C-terminal) domain of p94 is not only localized in the Z-bands but also directly bound to sarcomeric alpha-actinin. Incorporation of proteolytic N-terminal fragments of p94 into the Z-bands. In myofibrils localization of exogenously expressed p94 shifts from the M-line to N2A as the sarcomere lengthens beyond about 0.0026 and 0.0028 mm for wild-type and protease inactive p94, respectively); Homo sapiens, Mus musculus [Ojima 2007]
- skeletal muscle fasting and refeeding has no effect on calpain-3 mRNA or protein level; Homo sapiens [Norton 2007]
- skeletal muscle fiber; Rattus norvegicus [Murphy 2009]
- soleus; Mus musculus [Kramerova 2008]
- submandibular gland (the single large catalytic subunit of calpain 3 is expressed predominantly in the submandibular gland at markedly higher levels in males than in females and in a manner dependent on androgens. In granular convoluted tubule cell calpain 3 immunoreactivity is localized predominantly in the cytosolic region and is absent in the secretory granules. Granular convoluted tubule is the primary site of production of calpain 3 submandibular gland); Mus musculus [Kumchantuek 2016]
- T-lymphocyte; Homo sapiens [de Tullio 2003]
- thorax muscle; Ovis aries [Ilian 2001]
- urothelial carcinoma cell (papillomavirus-associated urothelial tumors of the urinary bladder); Bos taurus [Roperto 2010]
- vastus lateralis; Homo sapiens [Vissing 2008]

References:
[Boeckmann 2003] Boeckmann, B.; Bairoch, A.; Apweiler, R.; Blatter, M.C.; Estreicher, A.; Gasteiger, E.; Martin M.J.; Michoud, K.; O'Donovan, C.; Phan, I.; Pilbout, S.; Schneider, M. The SWISS-PROT protein knowledgebase and its supplement TrEMBL (2003), Nucleic Acids Res., 31, 365-370.
[Nakajima 2001] Nakajima, T.; Fukiage, C.; Azuma, M.; Ma, H.; Shearer, T.R. Different expression patterns for ubiquitous calpains and Capn3 splice variants in monkey ocular tissues (2001), Biochim. Biophys. Acta, 1519, 55-64.
[Ilian 2001] Ilian, M.A.; Morton, J.D.; Kent, M.P.; Le Couteur, C.E.; Hickford, J.; Cowley, R.; Bickerstaffe, R. Intermuscular variation in tenderness: association with the ubiquitous and muscle-specific calpains (2001), J. Anim. Sci., 79, 122-132.
[Strausberg R.L.; Feingold E.A.; Grouse L.H.; Derge J.G.; et al. 2002] Strausberg R.L.; Feingold E.A.; Grouse L.H.; Derge J.G.; et al. Generation and initial analysis of more than 15,000 full-length human and mouse cDNA sequences (2002), Proc. Natl. Acad. Sci. USA, 99, 16899-16903.
[Sorimachi H.; Tsukahara T.; Okada-Ban M.; Sugita H.; Ishiura S.; Suzuki K. 1995] Sorimachi H.; Tsukahara T.; Okada-Ban M.; Sugita H.; Ishiura S.; Suzuki K. Identification of a third ubiquitous calpain species - chicken muscle expresses four distinct calpains (1995), Biochim. Biophys. Acta, 1261, 381-393.
[Sorimachi H.; Imajoh-Ohmi S.; Emori Y.; Kawasaki H.; Ohno S.; Minami Y.; Suzuki K. 1989] Sorimachi H.; Imajoh-Ohmi S.; Emori Y.; Kawasaki H.; Ohno S.; Minami Y.; Suzuki K. Molecular cloning of a novel mammalian calcium-dependent protease distinct from both m- and mu-types. Specific expression of the mRNA in skeletal muscle (1989), J. Biol. Chem., 264, 20106-20111.
[Briley G.P.; Riggs P.K.; Womack 1996] Briley G.P.; Riggs P.K.; Womack, J.E.; Hancock, D.L.; Bidwell, C.A. Chromosomal localization of the porcine skeletal muscle calpain gene (1996), Mamm. Genome, 7, 226-228.
[Richard 1997] Richard, I.; Brenguier, L.; Dincer P.; et al. Multiple independent molecular etiology for limb-girdle muscular dystrophy type 2A patients from various geographical origins (1997), Am. J. Hum. Genet., 60, 1128-1138.
[Richard 1999] Richard, I.; Roudaut, C.; Saenz, A.; Pogue, R.; et al. Calpainopathy - a survey of mutations and polymorphisms (1999), Am. J. Hum. Genet., 64, 1524-1540.
[Fardeau 1996] Fardeau, M.; Hillaire, D.; Mignard, C.; Feingold, N.; Feingold, J.; Mignard, D.; de Ubeda, B.; Collin, H.; Tome, F.M.S.; Richard, I.; Beckmann J.S. Juvenile limb-girdle muscular dystrophy. Clinical, histopathological and genetic data from a small community living in the Reunion island (1996), Brain, 119, 295-308.
[Richard 1995] Richard, I.; Broux, O.; Allamand, V.; et al. Mutations in the proteolytic enzyme calpain 3 cause limb-girdle muscular dystrophy type 2A (1995), Cell, 81, 27-40.
[Dincer 1997] Dincer, P.; Leturcq, F.; Richard, I.; et.al. A biochemical, genetic, and clinical survey of autosomal recessive limb girdle muscular dystrophies in Turkey (1997), Ann. Neurol., 42, 222-229.
[Urtasun 1998] Urtasun, M.; Saenz, A.; Roudaut, C.; et al. Limb-girdle muscular dystrophy in Guipuzcoa (Basque Country, Spain) (1998), Brain, 121, 1735-1747.
[Haeffner 1998] Haeffner, K.; Speer, A.; Huebner, C.; Voit, T.; Oexle, K. A small in-frame deletion within the protease domain of muscle-specific calpain, p94 causes early-onset limb-girdle muscular dystrophy 2A (1998), Hum. Mutat., 1, S298-S300.
[Penisson-Besnier 1998] Penisson-Besnier, I.; Richard, I.; Dubas, F.; Beckmann, J.S.; Fardeau, M. Pseudometabolic expression and phenotypic variability of calpain deficiency in two siblings (1998), Muscle Nerve, 21, 1078-1080.
[Kawai 1998] Kawai, H.; Akaike, M.; Kunishige, M.; et al. Clinical, pathological, and genetic features of limb-girdle muscular dystrophy type 2A with new calpain 3 gene mutations in seven patients from three Japanese families (1998), Muscle Nerve, 21, 1493-1501.
[Nonneman 1999] Nonneman, D.; Koohmaraie, M. Molecular cloning and mapping of the bovine and ovine skeletal muscle-specific calpains (1999), Anim. Genet., 30, 456-458.
[de Tullio 2003] de Tullio, R.; Stifanese, R.; Salamino, F.; Pontremoli, S.; Melloni, E. Characterization of a new p94-like calpain form in human lymphocytes (2003), Biochem. J., 375, 689-696.
[Guyon 2003] Guyon, J.R.; Kudryashova, E.; Potts, A.; Dalkilic, I.; Brosius, M.A.; Thompson, T.G.; Beckmann, J.S.; Kunkel, L.M.; Spencer, M.J. Calpain 3 cleaves filamin C and regulates its ability to interact with gamma- and delta-sarcoglycans (2003), Muscle Nerve, 28, 472-483.
[Rey 2002] Rey, M.A.; Davies, P.L. The protease core of the muscle-specific calpain, p94, undergoes Ca2+-dependent intramolecular autolysis (2002), FEBS Lett., 532, 401-406.
[Sorimachi 1994] Sorimachi, H.; Saido, T.C.; Suzuki, K. New era of calpain research. Discovery of tissue-specific calpains (1994), FEBS Lett., 343, 1-5.
[Welm 2002] Welm, A.L.; Timchenko, N.A.; Ono, Y.; Sorimachi, H.; Radomska, H.S.; Tenen, D.G.; Lekstrom-Himes, J.; Darlington, G.J. C/EBPalpha is required for proteolytic cleavage of cyclin A by calpain 3 in myeloid precursor cells (2002), J. Biol. Chem., 277, 33848-33856.
[Murphy 2006] Murphy, R.M.; Snow, R.J.; Lamb, G.D. m-Calpain and calpain-3 are not autolyzed with exhaustive exercise in humans (2006), Am. J. Physiol., 290, C116-C122.
[Garcia Diaz 2006] Garcia Diaz, B.E.; Gauthier, S.; Davies, P.L. Ca2+ dependency of calpain 3 (p84) activation (2006), Biochemistry, 45, 3714-3722.
[Duguez 2006] Duguez, S.; Bartoli, M.; Richard, I. Calpain 3: a key regulator of the sarcomere? (2006), FEBS J., 273, 3427-3436.
[Kramerova 2004] Kramerova, I.; Kudryashova, E.; Tidball, J.G.; Spencer, M.J. Null mutation of calpain 3 (p94) in mice causes abnormal sarcomere formation in vivo and in vitro (2004), Hum. Mol. Genet., 13, 1373-1388.
[Kramerova 2005] Kramerova, I.; Kudryashova, E.; Venkatraman, G.; Spencer, M.J. Calpain 3 participates in sarcomere remodeling by acting upstream of the ubiquitin-proteasome pathway (2005), Hum. Mol. Genet., 14, 2125-2134.
[Huebsch 2005] Huebsch, K.A.; Kudryashova, E.; et.al. Mdm muscular dystrophy: interactions with calpain 3 and a novel functional role for titin's N2A domain (2005), Hum. Mol. Genet., 14, 2801-2811.
[Geesink 2005] Geesink, G.H.; Taylor, R.G.; Koohmaraie, M. Calpain 3/p94 is not involved in postmortem proteolysis (2005), J. Anim. Sci., 83, 1646-1652.
[Ono 2004] Ono, Y.; Kakinuma, K.; Torii, F.; Irie, A.; Nakagawa, K.; Labeit, S.; Abe, K.; Suzuki, K.; Sorimachi, H. Possible regulation of the conventional calpain system by skeletal muscle-specific calpain, p94/calpain 3 (2004), J. Biol. Chem., 279, 2761-2771.
[Fanin 2007] Fanin, M.; Nascimbeni, A.C.; Angelini, C. Screening of calpain-3 autolytic activity in LGMD muscle: a functional map of CAPN3 gene mutations (2007), J. Med. Genet., 44, 38-43.
[Cohen 2006] Cohen, N.; Kudryashova, E.; Kramerova, I.; Anderson, L.V.; Beckmann, J.S.; Bushby, K.; Spencer, M.J. Identification of putative in vivo substrates of calpain 3 by comparative proteomics of overexpressing transgenic and nontransgenic mice (2006), Proteomics, 6, 6075-6084.
[Norton 2007] Norton, L.; Parr, T.; Bardsley, R.G.; Ye, H.; Tsintzas, K. Characterization of GLUT4 and calpain expression in healthy human skeletal muscle during fasting and refeeding (2007), Acta Physiol. (Oxf.), 189, 233-240.
[Yang 2007] Yang, X.; Chen, J.; Xu, Q.; Zhao, R. Muscle type-specific responses of myoD and calpain 3 expression to recombinant porcine growth hormone in the pig (2007), Animal, 1, 989-996.
[Benayoun 2007] Benayoun, B.; Baghdiguian, S.; Lajmanovich, A.; Bartoli, M.; Daniele, N.; Gicquel, E.; Bourg, N.; Raynaud, F.; Pasquier, M.A.; Suel, L.; Lochmuller, H.; Lefranc, G.; Richard, I. NF-{kappa}B-dependent expression of the antiapoptotic factor c-FLIP is regulated by calpain 3, the protein involved in limb-girdle muscular dystrophy type 2A (2007), FASEB J., 22, 1521-1529.
[Huang 2008] Huang, Y.; de Morree, A.; van Remoortere, A.; Bushby, K.; Frants, R.R.; den Dunnen, J.; van der Maarel, S.M. Calpain 3 is a modulator of the dysferlin protein complex in skeletal muscle (2008), Hum. Mol. Genet., 17, 1855-1866.
[Tang 2007] Tang, Y.; Liu, X.; Zoltoski, R.K.; Novak, L.A.; Herrera, R.A.; Richard, I.; Kuszak, J.R.; Kumar, N.M. Age-related cataracts in alpha3Cx46-knockout mice are dependent on a calpain 3 isoform (2007), Invest. Ophthalmol. Vis. Sci., 48, 2685-2694.
[Murphy 2007] Murphy, R.M.; Goodman, C.A.; McKenna, M.J.; Bennie, J.; Leikis, M.; Lamb, G.D. Calpain-3 is autolyzed and hence activated in human skeletal muscle 24 h following a single bout of eccentric exercise (2007), J. Appl. Physiol., 103, 926-931.
[Hayashi 2008] Hayashi, C.; Ono, Y.; Doi, N.; Kitamura, F.; Tagami, M.; Mineki, R.; Arai, T.; Taguchi, H.; Yanagida, M.; Hirner, S.; Labeit, D.; Labeit, S.; Sorimachi, H. Multiple molecular interactions implicate connectin/titin N2A region as a modulating scaffold for p94/calpain 3 activity in skeletal muscle (2008), J. Biol. Chem., 23, 14801-14814.
[Ojima 2007] Ojima, K.; Ono, Y.; Doi, N.; Yoshioka, K.; Kawabata, Y.; Labeit, S.; Sorimachi, H. Myogenic stage, sarcomere length, and protease activity modulate localization of muscle-specific calpain (2007), J. Biol. Chem., 282, 14493-14504.
[Zhang 2009] Zhang, Z.R.; Liu, Y.P.; Yao, Y.G.; Jiang, X.S.; Du, H.R.; Zhu, Q. Identification and association of the single nucleotide polymorphisms in calpain3 (CAPN3) gene with carcass traits in chickens (2009), BMC Genet., 10, 10.
[Vissing 2008] Vissing, K.; Overgaard, K.; Nedergaard, A.; Fredsted, A.; Schjerling, P. Effects of concentric and repeated eccentric exercise on muscle damage and calpain-calpastatin gene expression in human skeletal muscle (2008), Eur. J. Appl. Physiol., 103, 323-332.
[Kramerova 2008] Kramerova, I.; Kudryashova, E.; Wu, B.; Ottenheijm, C.; Granzier, H.; Spencer, M.J. Novel role of calpain-3 in the triad-associated protein complex regulating calcium release in skeletal muscle (2008), Hum. Mol. Genet., 17, 3271-3280.
[Murphy 2009] Murphy, R.M.; Lamb, G.D. Endogenous calpain-3 activation is primarily governed by small increases in resting cytoplasmic [Ca2+] and is not dependent on stretch (2009), J. Biol. Chem., 284, 7811-7819.
[Blazquez 2008] Blazquez, L.; Azpitarte, M.; Saenz, A.; Goicoechea, M.; Otaegui, D.; Ferrer, X.; Illa, I.; Gutierrez-Rivas, E.; Vilchez, J.J.; Lopez de Munain, A. Characterization of novel CAPN3 isoforms in white blood cells: an alternative approach for limb-girdle muscular dystrophy 2A diagnosis (2008), Neurogenetics, 9, 173-182.
[Beckmann 2008] Beckmann, J.S.; Spencer, M. Calpain 3, the "gatekeeper" of proper sarcomere assembly, turnover and maintenance (2008), Neuromuscul. Disord., 18, 913-921.
[Mellgren 2009] Mellgren, R.L.; Miyake, K.; Kramerova, I.; Spencer, M.J.; Bourg, N.; Bartoli, M.; Richard, I.; Greer, P.A.; McNeil, P.L. Calcium-dependent plasma membrane repair requires m- or mu-calpain, but not calpain-3, the proteasome, or caspases (2009), Biochim. Biophys. Acta, 1793, 1886-1893.
[Moretti 2009] Moretti, D.; Del Bello, B.; Cosci, E.; Biagioli, M.; Miracco, C.; Maellaro, E. Novel variants of muscle calpain 3 identified in human melanoma cells: cisplatin-induced changes in vitro and differential expression in melanocytic lesions (2009), Carcinogenesis, 30, 960-967.
[Kramerova 2009] Kramerova, I.; Kudryashova, E.; Wu, B.; Germain, S.; Vandenborne, K.; Romain, N.; Haller, R.G.; Verity, M.A.; Spencer, M.J. Mitochondrial abnormalities, energy deficit and oxidative stress are features of calpain 3 deficiency in skeletal muscle (2009), Hum. Mol. Genet., 18, 3194-3205.
[Dayanithi 2009] Dayanithi, G.; Richard, I.; Viero, C.; Mazuc, E.; Mallie, S.; Valmier, J.; Bourg, N.; Herasse, M.; Marty, I.; Lefranc, G.; Mangeat, P.; Baghdiguian, S. Alteration of sarcoplasmic reticulum ca release in skeletal muscle from calpain 3-deficient mice (2009), Int. J. Cell Biol., 2009, 340346.
[Mora 2009] Mora, L.; Sentandreu, M.A.; Koistinen, K.M.; Fraser, P.D.; Toldra, F.; Bramley, P.M. Naturally generated small peptides derived from myofibrillar proteins in Serrano dry-cured ham (2009), J. Agric. Food Chem., 57, 3228-3234.
[Stuelsatz 2010] Stuelsatz, P.; Pouzoulet, F.; Lamarre, Y.; Dargelos, E.; Poussard, S.; Leibovitch, S.; Cottin, P.; Veschambre, P. Down-regulation of MyoD by calpain 3 promotes generation of reserve cells in C2C12 myoblasts (2010), J. Biol. Chem., 285, 12670-12683.
[Ono 2010] Ono, Y.; Ojima, K.; Torii, F.; Takaya, E.; Doi, N.; Nakagawa, K.; Hata, S.; Abe, K.; Sorimachi, H. Skeletal muscle-specific calpain is an intracellular Na+-dependent protease (2010), J. Biol. Chem., 285, 22986-22998.
[Gornik 2010] Gornik, S.G.; Westrop, G.D.; Coombs, G.H.; Neil, D.M. Molecular cloning and localization of a calpain-like protease from the abdominal muscle of Norway lobster Nephrops norvegicus (2010), Mol. Biol. Rep., 37, 2009-2019.
[Charlton 2009] Charlton, R.; Henderson, M.; Richards, J.; Hudson, J.; Straub, V.; Bushby, K.; Barresi, R. Immunohistochemical analysis of calpain 3: advantages and limitations in diagnosing LGMD2A (2009), Neuromuscul. Disord., 19, 449-457.
[Laure 2010] Laure, L.; Daniele, N.; Suel, L.; Marchand, S.; Aubert, S.; Bourg, N.; Roudaut, C.; Duguez, S.; Bartoli, M.; Richard, I. A new pathway encompassing calpain 3 and its newly identified substrate cardiac ankyrin repeat protein is involved in the regulation of the nuclear factor-?B pathway in skeletal muscle (2010), FEBS J., 277, 4322-4337.
[Roperto 2010] Roperto, S.; De Tullio, R.; Raso, C.; Stifanese, R.; Russo, V.; Gaspari, M.; Borzacchiello, G.; Averna, M.; Paciello, O.; Cuda, G.; Roperto, F. Calpain3 is expressed in a proteolitically active form in papillomavirus-associated urothelial tumors of the urinary bladder in cattle (2010), PLoS ONE, 5, e10299.
[de Morree 2010] de Morree, A.; Lutje Hulsik, D.; Impagliazzo, A.; van Haagen, H.H.; de Galan, P.; van Remoortere, A.; t Hoen, P.A.; van Ommen, G.B.; Frants, R.R.; van der Maarel, S.M. Calpain 3 is a rapid-action, unidirectional proteolytic switch central to muscle remodeling (2010), PLoS ONE, 5, e11940.
[Charton 2015] Charton, K.; Sarparanta, J.; Vihola, A.; Milic, A.; Jonson, P.H.; Suel, L.; Luque, H.; Boumela, I.; Richard, I.; Udd, B. CAPN3-mediated processing of C-terminal titin replaced by pathological cleavage in titinopathy (2015), Hum. Mol. Genet., 24, 3718-3731.
[Ermolova 2015] Ermolova, N.; Kramerova, I.; Spencer, M.J. Autolytic activation of calpain 3 proteinase is facilitated by calmodulin protein (2015), J. Biol. Chem., 290, 996-1004.
[Pistoni 2013] Pistoni, M.; Shiue, L.; Cline, M.S.; Bortolanza, S.; Neguembor, M.V.; Xynos, A.; Ares, M.; Gabellini, D. Rbfox1 downregulation and altered calpain 3 splicing by FRG1 in a mouse model of facioscapulohumeral muscular dystrophy (FSHD) (2013), PLoS Genet., 9, e1003186.
[Kumchantuek 2016] Kumchantuek, T.; Nakata, H.; Sakulsak, N.; Yamamoto, M.; Iseki, S. Expression and localization of calpain 3 in the submandibular gland of mice (2016), Arch. Oral Biol., 70, 9-15 .
[Ono 2016] Ono, Y.; Ojima, K.; Shinkai-Ouchi, F.; Hata, S.; Sorimachi, H. An eccentric calpain, CAPN3/p94/calpain-3 (2016), Biochimie, 122, 169-187 .
[Ono 2015] Ono, Y.; Sorimachi, H. Amino acid sequence alignment of vertebrate CAPN3/calpain-3/p94 (2015), Data Brief, 5, 366-367 .
[Ye 2018] Ye, Q.; Campbell, R.L.; Davies, P.L. Structures of human calpain-3 protease core with and without bound inhibitor reveal mechanisms of calpain activation (2018), J. Biol. Chem., 293, 4056-4070 .
[Michel 2016] Michel, L.Y.; Hoenderop, J.G.; Bindels, R.J. Calpain-3-mediated regulation of the Na+-Ca2+ exchanger isoform 3 (2016), Pflugers Arch., 468, 243-255 .
[Moretti 2015] Moretti, D.; Del Bello, B.; Allavena, G.; Corti, A.; Signorini, C.; Maellaro, E. Calpain-3 impairs cell proliferation and stimulates oxidative stress-mediated cell death in melanoma cells (2015), PLoS ONE, 10, e0117258 .